Eicosapentaenoic Acid
Rattus norvegicus, Comparative Toxicogenomics Database, MeSH D015118

Eicosapentaenoic Acid results in decreased expression of mRNA:
- Alpl, Ccl2, Runx2, Spp1 (PMID 21193197)
- Acmsd (PMID 18320257)
- Apoa1 (PMID 7556148)
- Ccnd1 (PMID 15560787)

Eicosapentaenoic Acid results in increased expression of protein:
- Cav1, Cav3 (PMID 15560787)
- Ptgs2 (PMID 22476691)

Eicosapentaenoic Acid results in decreased expression of protein:
- Ccl2, Mmp9 (PMID 21193197)
- Star (PMID 22476691)

Eicosapentaenoic Acid affects the expression of mRNA:
- Crh, Ngf, Pla2g4a (PMID 19129380)

Eicosapentaenoic Acid results in increased expression of mRNA:
- Acox1 (PMID 18320257)
- Ucp2 (PMID 11341955)

Eicosapentaenoic Acid affects the splicing of mRNA:
- Bcl2l1 (PMID 25762722)

Eicosapentaenoic Acid affects the secretion of protein:
- Il1b (PMID 19129380)

Eicosapentaenoic Acid affects the activity of protein:
- Pla2g4a (PMID 19129380)

Eicosapentaenoic Acid results in decreased phosphorylation of protein:
- Rb1 (PMID 15560787)

Eicosapentaenoic Acid binds to protein:
- Trpv1 (PMID 17038422)

Interactions in context:
- Eicosapentaenoic Acid inhibits the reaction [Estradiol results in decreased expression of CASP3 protein] (PMID 36774993)
- Eicosapentaenoic Acid inhibits the reaction [Estradiol results in increased expression of HIF1A protein] (PMID 36774993)
- [Dimethoate co-treated with Eicosapentaenoic Acid] results in increased expression of PTGS2 protein (PMID 22476691)
- Eicosapentaenoic Acid inhibits the reaction [Estradiol results in increased expression of RELA protein] (PMID 36774993)
- Eicosapentaenoic Acid promotes the reaction [Dimethoate results in decreased expression of STAR protein] (PMID 22476691)
- capsazepine inhibits the reaction [[Eicosapentaenoic Acid co-treated with Phorbol 12,13-Dibutyrate] results in increased activity of TRPV1 protein modified form] (PMID 17038422)
- Eicosapentaenoic Acid binds to and results in increased activity of TRPV1 protein (PMID 17038422)
- [Eicosapentaenoic Acid co-treated with Phorbol 12,13-Dibutyrate] results in increased activity of TRPV1 protein modified form (PMID 17038422)
- Eicosapentaenoic Acid inhibits the reaction [anandamide results in increased activity of TRPV1 protein] (PMID 17038422)
- Eicosapentaenoic Acid inhibits the reaction [Capsaicin results in increased activity of TRPV1 protein] (PMID 17038422)
- Eicosapentaenoic Acid inhibits the reaction [resiniferatoxin binds to and results in increased activity of TRPV1 protein] (PMID 17038422)
- Eicosapentaenoic Acid inhibits the reaction [Estradiol results in increased expression of VEGFA protein] (PMID 36774993)

Effects on cell and tissue processes:
- Dimethoate inhibits the reaction [Eicosapentaenoic Acid results in increased 17-beta-hydroxysteroid dehydrogenase (NADP+) activity], in Testis, Leydig Cells (PMID 22476691)
- Eicosapentaenoic Acid results in increased 17-beta-hydroxysteroid dehydrogenase (NADP+) activity, in Testis, Leydig Cells (PMID 22476691)
- Eicosapentaenoic Acid inhibits the reaction [Benzo(a)pyrene results in increased apoptotic process], in Liver, Epithelial Cells, Cell Line (PMID 24246761)
- Dimethoate affects the reaction [Eicosapentaenoic Acid affects arachidonic acid metabolic process], in Testis, Leydig Cells, Mitochondria (PMID 22476691)
- Eicosapentaenoic Acid affects arachidonic acid metabolic process, in Testis, Leydig Cells, Mitochondria (PMID 22476691)
- [[Tetrachlorodibenzodioxin results in increased arachidonic acid metabolic process] which results in increased icosanoid metabolic process] which results in increased abundance of Eicosapentaenoic Acid, in Liver (PMID 32387183)
- Dimethoate promotes the reaction [Eicosapentaenoic Acid results in decreased cholesterol biosynthetic process], in Testis, Leydig Cells, Mitochondria (PMID 22476691)
- Eicosapentaenoic Acid results in decreased cholesterol biosynthetic process, in Testis, Leydig Cells, Mitochondria (PMID 22476691)
- [Eicosapentaenoic Acid affects corticosterone secretion] which affects the secretion of Corticosterone, in Serum (PMID 19129380)
- Eicosapentaenoic Acid inhibits the reaction [[Estradiol results in increased detection of oxidative stress] which results in increased abundance of Malondialdehyde], in Uterus (PMID 36774993)
- eleostearic acid inhibits the reaction [[sodium arsenite affects fatty acid homeostasis] which results in decreased abundance of Eicosapentaenoic Acid], in Kidney (PMID 23422533)
- punicic acid inhibits the reaction [[sodium arsenite affects fatty acid homeostasis] which results in decreased abundance of Eicosapentaenoic Acid], in Kidney (PMID 23422533)
- [sodium arsenite affects fatty acid homeostasis] which results in decreased abundance of Eicosapentaenoic Acid, in Kidney (PMID 23422533)
- [Acrylamide affects fatty acid metabolic process] which results in decreased abundance of Eicosapentaenoic Acid, in Serum (PMID 29658313)
- [paclobutrazol affects icosanoid metabolic process] which results in decreased abundance of Eicosapentaenoic Acid, in Serum (PMID 35298131)
- Eicosapentaenoic Acid inhibits the reaction [Dimethoate results in increased lipid catabolic process], in Testis, Leydig Cells, Mitochondria (PMID 22476691)
- Eicosapentaenoic Acid results in decreased lipid catabolic process, in Testis, Leydig Cells, Mitochondria (PMID 22476691)
- Eicosapentaenoic Acid affects locomotory behavior, in Olfactory Bulb (PMID 19129380)
- Eicosapentaenoic Acid promotes the reaction [Paraquat results in increased membrane lipid catabolic process], in Hepatocytes, Cells, Cultured (PMID 7616398)
- Eicosapentaenoic Acid affects memory, in Olfactory Bulb (PMID 19129380)
- [[Dietary Sucrose co-treated with lard] affects metabolic process] which results in decreased abundance of Eicosapentaenoic Acid, in Serum (PMID 32581811)
- nuciferine inhibits the reaction [[[Dietary Sucrose co-treated with lard] affects metabolic process] which results in decreased abundance of Eicosapentaenoic Acid], in Serum (PMID 32581811)
- [Dimethoate co-treated with Eicosapentaenoic Acid] results in decreased phospholipase A2 activity, in Testis, Leydig Cells (PMID 22476691)
- Eicosapentaenoic Acid results in decreased phospholipase A2 activity, in Testis, Leydig Cells (PMID 22476691)
- [Dimethoate co-treated with Eicosapentaenoic Acid] results in increased prostaglandin biosynthetic process, in Testis, Leydig Cells (PMID 22476691)
- Eicosapentaenoic Acid results in increased prostaglandin biosynthetic process, in Testis, Leydig Cells (PMID 22476691)
- [Eicosapentaenoic Acid affects prostaglandin metabolic process] which affects the secretion of Dinoprostone, in Serum (PMID 19129380)
- [lard affects regulation of fatty acid metabolic process] which affects the abundance of Eicosapentaenoic Acid, in Mammary Glands, Animal (PMID 26115784)
- Eicosapentaenoic Acid inhibits the reaction [Dimethoate results in decreased steroid delta-isomerase activity], in Testis, Leydig Cells (PMID 22476691)
- [ammonium 2,3,3,3-tetrafluoro-2-(heptafluoropropoxy)-propanoate affects steroid metabolic process] which results in decreased abundance of Eicosapentaenoic Acid, in Liver (PMID 38583503)
- Eicosapentaenoic Acid affects swimming behavior, in Olfactory Bulb (PMID 19129380)
- Eicosapentaenoic Acid results in decreased testosterone biosynthetic process, in Testis, Leydig Cells (PMID 22476691)
- [Tunicamycin affects unsaturated fatty acid biosynthetic process] which results in decreased abundance of Eicosapentaenoic Acid, in Liver (PMID 29027487)
- ursodoxicoltaurine inhibits the reaction [[Tunicamycin affects unsaturated fatty acid biosynthetic process] which results in decreased abundance of Eicosapentaenoic Acid], in Liver (PMID 29027487)
